AraC family transcriptional regulator, dual regulator of chb operon
KEGG ortholog K03490
Symbol: chbR, celD

## Functional classification
KEGG Orthology (KO) > Brite Hierarchies > Protein families: genetic information processing > Transcription factors
Transcription factors > Prokaryotic type > Helix-turn-helix > AraC family

## Genes in model organisms
Escherichia coli K-12 MG1655: chbR

## Cross-references
COG: COG2207

## References
Kachroo AH et al. Mutations that alter the regulation of the chb operon of Escherichia coli allow utilization of cellobiose. Mol Microbiol 66:1382-95 (2007) PMID:18028317
